MNXR97242: Oleoyl CoA desaturase n C181CoA n C182CoA

Reaction: (9Z)-octadecenoyl-CoA (MNXM1364155) + O2 (MNXM735438) + NADPH (MNXM738702) = Octadecynoyl CoA n C182CoA (MNXM1768) + NADP(+) (MNXM5) + 2 H2O (WATER)
Not balanced or not checked.
Compounds:
- (9Z)-octadecenoyl-CoA (MNXM1364155; chebi:57387), C39H64N7O17P3S, charge -4, SMILES CCCCCCCC/C=C\CCCCCCCC(=O)SCCNC(=O)CCNC(=O)[C@H](O)C(C)(C)COP(=O)([O-])OP(=O)([O-])OC[C@H]1O[C@@H](N2C=NC3=C2N=CN=C3N)[C@H](O)[C@@H]1OP(=O)([O-])[O-]
- O2 (MNXM735438; chebi:15379), O2, charge 0, SMILES O=O
- NADPH (MNXM738702; chebi:57783), C21H26N7O17P3, charge -4, SMILES NC(=O)C1=CN([C@@H]2O[C@H](COP(=O)([O-])OP(=O)([O-])OC[C@H]3O[C@@H](N4C=NC5=C4N=CN=C5N)[C@H](OP(=O)([O-])[O-])[C@@H]3O)[C@@H](O)[C@H]2O)C=CC1
- Octadecynoyl CoA n C182CoA (MNXM1768; biggM:ocdycacoa)
- NADP(+) (MNXM5; chebi:58349), C21H25N7O17P3, charge -3, SMILES NC(=O)C1=CC=C[N+]([C@@H]2O[C@H](COP(=O)([O-])OP(=O)([O-])OC[C@H]3O[C@@H](N4C=NC5=C4N=CN=C5N)[C@H](OP(=O)([O-])[O-])[C@@H]3O)[C@@H](O)[C@H]2O)=C1
- H2O (WATER; mnx:WATER), H2O, charge 0, SMILES [H]O[H]

The same reaction in each source database:
- BiGG DESAT18_2 (Oleoyl CoA desaturase n C181CoA n C182CoA): 2 H2O H2O + Nicotinamide adenine dinucleotide phosphate + Octadecynoyl CoA  n C182CoA  C39H62N7O17P3S = H+ + Nicotinamide adenine dinucleotide phosphate - reduced + O2 O2 + Octadecenoyl-CoA (n-C18:1CoA)
